RPB4 (SGD:S000003676)
GO-CAM causal activity model. Organism: Saccharomyces cerevisiae S288C.

Annotated activities:
- RPB4 acts in nuclear-transcribed mRNA catabolic process, deadenylation-dependent decay [PMID 16357218]
- RPB4 acts in transcription initiation at RNA polymerase II promoter [PMID 11087726]
- RPB4 acts in positive regulation of translational initiation [PMID 21074047]
- RPB4 acts in transcription by RNA polymerase II [PMID 11577101]
- RPB4 has translation initiation factor binding; input NIP1 [PMID 21074047]
Other statements:
- RPB4 (contributes to RNA-directed RNA polymerase activity) [PMID 18004386]
- RPB4 (contributes to single-stranded DNA binding) [PMID 11087726]
- RPB4 (contributes to single-stranded RNA binding) [PMID 11087726]
- RPB4 (located in P-body) [PMID 16357218]
- RPB4 (located in cytoplasm) [PMID 12857861]
- RPB4 (located in nucleus) [PMID 12857861]
- RPB4 (part of RNA polymerase II, core complex) [PMID 1331084]